Thiazolidines
Mus musculus, Comparative Toxicogenomics Database, MeSH D053778

Thiazolidines analog results in increased phosphorylation of protein:
- Insr (PMID 24287560)

Interactions in context:
- Thiazolidines analog inhibits the reaction [Lipopolysaccharides results in increased expression of IL6 protein] (PMID 24412305)

Effects on cell and tissue processes:
- Thiazolidines analog results in increased positive regulation of insulin receptor signaling pathway, in Muscle Fibers, Skeletal, Cell Line (PMID 24287560)
- [Thiazolidines analog results in increased positive regulation of insulin receptor signaling pathway] which results in increased uptake of Deoxyglucose, in Muscle Fibers, Skeletal, Cell Line (PMID 24287560)
- Thiazolidines analog inhibits the reaction [Lipopolysaccharides results in increased reactive oxygen species metabolic process], in Macrophages, Cell Line (PMID 24412305)
